HIST1H2BA: innate immunity interactions
Curated in InnateDB. Organism: Homo sapiens.

- APP physically associates with HIST1H2BA (physical association). protein array, PMID 21832049